ATP-dependent Clp protease ATP-binding subunit ClpA (clpA, b0882, UniProt P0ABH9)

Organism: Escherichia coli K-12 MG1655
General function: response to oxidative stress
Specific function: ATP-dependent specificity component of the ClpAP protease. It directs the protease to specific substrates. It has unfoldase activity. The primary function of the ClpA-ClpP complex appears to be the degradation of unfolded or abnormal proteins.

Gene Ontology
Function: ATP binding; ATP-dependent peptidase activity; proteolysis; response to oxidative stress